Protein RhsD (rhsD, b0497, UniProt P16919)

Organism: Escherichia coli K-12 MG1655
General function: self proteolysis
Specific function: Rhs elements have a nonessential function. They may play an important role in the natural ecology of the cell.

Gene Ontology:
Function: cellular response to sulfur starvation; self proteolysis